(S)-reticuline + 2-oxoglutarate + O2 = (S)-6-O-demethylreticuline + formaldehyde + succinate + CO2
Rhea reaction RHEA:76027

Left side:
- (S)-reticuline [(S)-reticulinium(1+)]: CHEBI:57873; formula C19H24NO4, charge 1; SMILES COc1ccc(C[C@H]2c3cc(O)c(OC)cc3CC[NH+]2C)cc1O
- 2-oxoglutarate [2-oxoglutarate(2−)]: CHEBI:16810; formula C5H4O5, charge -2; SMILES O=C([O-])CCC(=O)C(=O)[O-]
- O2 [dioxygen]: CHEBI:15379; formula O2, charge 0; SMILES O=O
Right side:
- (S)-6-O-demethylreticuline [(S)-6-O-demethylreticuline(1+)]: CHEBI:194502; formula C18H22NO4, charge 1; SMILES COc1ccc(C[C@H]2c3cc(O)c(O)cc3CC[NH+]2C)cc1O
- formaldehyde: CHEBI:16842; formula CH2O, charge 0; SMILES C=O
- succinate [succinate(2−)]: CHEBI:30031; formula C4H4O4, charge -2; SMILES O=C([O-])CCC(=O)[O-]
- CO2 [carbon dioxide]: CHEBI:16526; formula CO2, charge 0; SMILES O=C=O
Reaction SMILES (left to right): COC1=CC=C(C[C@H]2C3=C(C=C(OC)C(O)=C3)CC[NH+]2C)C=C1O.O=C([O-])CCC(=O)C(=O)[O-].O=O>>COC1=CC=C(C[C@H]2C3=C(C=C(O)C(O)=C3)CC[NH+]2C)C=C1O.[H]C([H])=O.O=C([O-])CCC(=O)[O-].O=C=O
Status: approved, chemically balanced.

Enzymes curated in Swiss-Prot (1 proteins, 1 organisms):
- Papaver somniferum (Opium poppy): CODM, Codeine O-demethylase (D4N502; experimental; PMID:23928311)

Literature: PMID:23928311
